Pathway figure: How PPM1H counteracts LRRK2 signaling pathway by dephosphorylating Rab proteins
Paper: PPM1H phosphatase counteracts LRRK2 signaling by selectively dephosphorylating Rab proteins. Kerryn Berndsen, et al. eLife. 2019;8:e50416. PMC6850886, F12
Possible Homo sapiens genes, matched automatically to the figure's text: VPS29, RAB29, VPS35, LRRK2, RAB10, RAB35, RAB43, PPM1H

Caption: Model of how PPM1H counteracts LRRK2 signaling pathway by dephosphorylating Rab proteins.
